Ligand: DAGLB
Organism: Homo sapiens
Protein name: Diacylglycerol lipase-beta

Receptors in cell-cell communication lists:
- CNR1 (Cannabinoid receptor 1): listed by OmniPath ligrecextra; PMID 15115777
- CNR2 (Cannabinoid receptor 2): listed by OmniPath ligrecextra; PMID 15115778
- GPR55 (G protein-coupled receptor 55): listed by OmniPath ligrecextra; PMID 20298715